Complex: RB1-E2F3-DP1 transcriptional repressor complex
Organism: Homo sapiens
Complex Portal accession: CPX-7728
Also called: E2F3-TFDP1-RB1 complex

Formation of this complex, by binding of RB1 to the E2F2-DP1 transcription factor complex (CPX-1973), negatively regulates the G1-S transition by blocking the transactivation domain of E2F1. RB1 dissociates from the complex following hyperphosphorylation by cyclin-dependent kinases.

Gene Ontology: regulation of DNA-templated transcription (GO:0006355); DNA-binding transcription factor activity, RNA polymerase II-specific (GO:0000981); sequence-specific DNA binding (GO:0043565); RNA polymerase II transcription regulator complex (GO:0090575); transcription cis-regulatory region binding (GO:0000976)

Components:
1. E2F3 (Transcription factor E2F3, UniProt O00716)
2. RB1 (Retinoblastoma-associated protein, UniProt P06400)
3. TFDP1 (Transcription factor Dp-1, UniProt Q14186)

Reactome: R-HSA-9659828
Evidence: biological system reconstruction evidence based on paralogy evidence used in manual assertion (ECO:0005546)